Peptidyl-diphthamide biosynthesis in Cricetulus griseus (Chinese hamster) (Cricetulus barabensis griseus)

Class: Protein modification

Member: 2-(3-amino-3-carboxypropyl)histidine synthase subunit 1, gene DPH1, UniProt A0A8C2MDK8, EC 2.5.1.108
  L-histidyl-[translation elongation factor 2] + S-adenosyl-L-methionine = 2-[(3S)-amino-3-carboxypropyl]-L-histidyl-[translation elongation factor 2] + S-methyl-5'-thioadenosine + H(+) [RHEA:36783]
  Cofactors: [4Fe-4S] cluster
  Location: Nucleus. Cytoplasm
  Evidence for the pathway: curator inference (PMID:15637051)
Member: 2-(3-amino-3-carboxypropyl)histidine synthase subunit 2, gene DPH2, UniProt Q002B5
  Cofactors: [4Fe-4S] cluster
  Function: Required for the first step of diphthamide biosynthesis, a post-translational modification of histidine which occurs in elongation factor 2 (PubMed:21203470). DPH1 and DPH2 transfer a 3-amino-3-carboxypropyl (ACP) group from S-adenosyl-L-methionine (SAM) to a histidine residue, the reaction is assisted by a reduction system comprising DPH3 and a NADH-dependent reductase (By similarity). Facilitates the reduction of the catalytic iron-sulfur cluster found in the DPH1 subunit (By similarity).
  Evidence for the pathway: curator inference
Member: Diphthamide biosynthesis protein 3, gene DPH3, UniProt Q6VUC1
  [3Fe-4S](1+)-[protein] + Fe(2+)-[Dph3] = [3Fe-4S](0)-[protein] + Fe(3+)-[Dph3] [RHEA:71235]
  2 [3Fe-4S](0)-[protein] + 2 Fe(2+)-[Dph3] + NADH = 2 [4Fe-4S](1+)-[protein] + 2 [Dph3] + NAD(+) + H(+) [RHEA:71239]
  Cofactors: Fe(2+)
  Location: Cytoplasm. Nucleus
  Evidence for the pathway: curator inference
